TUBG2 (Homo sapiens): relations recorded in PhosphoSitePlus

TUBG2 has its phosphorylation controlled by CDK2 [PMID 18847512, 23186163, 25159151, 25814448].